Host genetic diversity and genetic variations of SARS-CoV-2 in COVID-19 pathogenesis and the effectiveness of vaccination
Host genetic diversity and genetic variations of SARS-CoV-2 in COVID-19 pathogenesis and the effectiveness of vaccination. Mahda Delshad, et al. Int Immunopharmacol. 2022 Oct;111:109128-109128. PMC9359488, F2

The roles of immune-related genes in COVID-19. As illustrated, some HLA variants are associated with susceptibility to SARS-CoV-2 such as HLA-DRB1*0301, DRB1*14:04, DRB1*01:01, DRB1*04:01, DRB1*07:01, HLA-B*4601, B*0703, B*51:01, and B*40:01. Also, heterozygote HLA-E*0101/0103 can attenuate the NKG2C+ NK cell responses. The infection of a cell with SARS-CoV-2 could result in the secretion of type I IFNs which consequently interact with adjacent IFNR1/2-expressing cells to initiate the signaling pathway ending in anti-viral responses; however, the presence of rs74956615 in TYK2__endocing a tyrosine kinase-related to IFNR1 signaling__ induces TYK2 overexpression, and consequently, hurts the lung cells. Moreover, rs10735079 in TYK2 is associated with reduced OAS expression and attenuated anti-viral responses. Notably, some SNPs in OAS and MX1 could elevate the risk of COVID-19, as well. Similarly, mutations in IRF7 and IRF9__components of IFN signaling pathway__ boost SARS-CoV-2 susceptibility. rs12252 in IFITM3 also attenuates the ability of IFITM3 to block the entrance of viral products into the cells. CCR1 and CCR2-MCP-1 could enhance the infiltartion of monocytes and macrophages and induce inflammation; with this regard, the pressence of activating variants in CCR1 and CCR2 has been observed in critically ill COVID-19 patients. Besides, the lower expression of CXCR6 could reduce the infiltration of CD8+ T cells in the lung, leading to more severe disease. The mutations in TLRs such as the deletion in TICAM2, which is related to TLR-4 initial signaling, could influence the risk of COVID-19. Similarly, loss-of-function of TLR-3 and TLR-7 impairs the IFNs responses. The overexpression of complement system components is another agent magnifying the severity of the disease. In patients carrying rs11385949, the levels of upper airway viral load and sC5b-9 were greater than others. Regarding the roles of DBP in the regulation of vitamin D levels, patients harboring GC rs2282679 could experience the severe type of the disease. Furthermore, The NK cells isolated from severe cases of COVID-19 have shown higher expression of NKG2C and secretion of perforin. Moreover, it was shown that Cit-H3 has significant roles in NET formation and consequently higher inflammation and cardiovascular complications.

Possible Homo sapiens genes, matched automatically to the figure's text: CXCL16, TYK2, IRF9, STAT2, IRF7, IRF3, IFNG, TLR3, TLR7, DBP, CCR2, MYD88, TLR4, C6, C9, IFITM3, HLA-DRB1
